# ckb-2, Protein CKB-2 (Caenorhabditis elegans)

Lipid-related gene in the LIPID MAPS Proteome Database (LMP007802). Gene ID 175565. UniProt P46559.

Synonyms: CELE_B0285.9
Alternate names: Protein CKB-2
EC Number: 2.7.1.32
Catalytic Activity: ATP + choline = ADP + phosphocholine. {ECO:0000269 PubMed:12758145}.
Cofactor: Name=Mg(2+); Xref=ChEBI:CHEBI:18420; Evidence={ECO:0000269 PubMed:12758145};
Similarity: Belongs to the choline/ethanolamine kinase family. {ECO:0000305}.
Reactome pathways: Glycerophospholipid biosynthesis; Phospholipid metabolism; Synthesis of PC; Synthesis of PE
GO function: ATP binding (IEA); choline kinase activity (IDA)
GO process: CDP-choline pathway (IDA); endoplasmic reticulum unfolded protein response (IEP)
Domains: Protein kinase-like domain